Pathway figure: Mechanisms of beLP-K in modulating sarcopenia in DEX-induced C2C12 myotubes and SD rats
Paper: Protective Efficacy of Lactobacillus plantarum Postbiotic beLP-K in a Dexamethasone-Induced Sarcopenia Model. Juyeong Moon, et al. Int J Mol Sci. 2025 Aug;26(15). PMC12348042, F11

Caption: Schematic diagram of the mechanisms of beLP-K in modulating sarcopenia in DEX-induced C2C12 myotubes and SD rats. Red arrows indicate the effects of beLP-K; yellow arrows indicate DEX administration in vivo and in vitro; and gray arrows represent signaling pathways downstream of glucocorticoid receptor activation. DEX: dexamethasone, I.P.: intraperitoneal, P.O.: per os, SD: Sprague–Dawley, FoxO3α: forkhead box o3 α, MAFbx: muscle atrophy f-box, and MuRF1: muscle ring finger protein-1
